HTR3A+HTR3B+HTR3C+HTR3D
Organism: Homo sapiens

Ligands in cell-cell communication lists:
SLC18A1+TPH1: listed by OmniPath ligrecextra
SLC18A1+TPH2: listed by OmniPath ligrecextra
SLC18A2+TPH1: listed by OmniPath ligrecextra
SLC18A2+TPH2: listed by OmniPath ligrecextra
SLC6A4+TPH1: listed by OmniPath ligrecextra
SLC6A4+TPH2: listed by OmniPath ligrecextra